A compound

## Properties
* Formula: C6H8N2O4
* Exact mass: 172.0484
* Mol weight: 172.14

## Reactions
* this compound + Hydrogen peroxide <=> 4-Imidazolone-5-propanoate + Oxygen + H2O (R00069, EC 1.17.3.2, 1.14.13.-)
* this compound + H2O <=> N-Carbamyl-L-glutamate (R04875)

## Pathways
* Histidine metabolism (map00340)

This compound is Hydantoin-5-propionate.
KEGG compound C05565
Also called: Hydantoin-propionate

## Cross-references
* PubChem: 7893
* ChEBI: 28297
* J-GLOBAL: J2.368.416K
